One subsystem of iECD_1391, a genome-scale metabolic model of Escherichia coli BL21(DE3): 11 reactions and 13 genes.

- D-Glucose 6-phosphate + NADP+ ⇌ 6-phospho-D-glucono-1,5-lactone + H+ + NADPH in the cytosol. Glucose 6-phosphate dehydrogenase (EC 1.1.1.363, 1.1.1.49), encoded by zwf [ECD_01823].
- 6-Phospho-D-gluconate + NADP+ → CO2 + NADPH + D-Ribulose 5-phosphate in the cytosol. Phosphogluconate dehydrogenase (EC 1.1.1.44, 1.1.1.351), encoded by gnd [ECD_01931].
- D-Ribulose 5-phosphate ⇌ D-Xylulose 5-phosphate in the cytosol. Ribulose 5-phosphate 3-epimerase (EC 5.1.3.1), encoded by sgcE [ECD_04166] or rpe [ECD_03238].
- Alpha-D-Ribose 5-phosphate + D-Xylulose 5-phosphate ⇌ Glyceraldehyde 3-phosphate + Sedoheptulose 7-phosphate in the cytosol. Transketolase (EC 2.2.1.1), encoded by tktB [ECD_02356].
- Glyceraldehyde 3-phosphate + Sedoheptulose 7-phosphate ⇌ D-Erythrose 4-phosphate + D-Fructose 6-phosphate in the cytosol. Transaldolase (EC 2.2.1.2), encoded by talA [ECD_02355] or talB [ECD_00008].
- Sedoheptulose 1,7-bisphosphate ⇌ Dihydroxyacetone phosphate + D-Erythrose 4-phosphate in the cytosol. Sedoheptulose 1,7-bisphosphate D-glyceraldehyde-3-phosphate-lyase (EC 4.1.2.13), encoded by fbaA [ECD_02756].
- D-Erythrose 4-phosphate + D-Xylulose 5-phosphate ⇌ D-Fructose 6-phosphate + Glyceraldehyde 3-phosphate in the cytosol. Transketolase (EC 2.2.1.1), encoded by tktB [ECD_02356].
- ATP + Sedoheptulose 7-phosphate → ADP + H+ + Sedoheptulose 1,7-bisphosphate in the cytosol. Phosphofructokinase (s7p) (EC 2.7.1.11), encoded by pfkA [ECD_03801].
- Alpha-D-Ribose 5-phosphate ⇌ D-Ribulose 5-phosphate in the cytosol. Ribose-5-phosphate isomerase (EC 5.3.1.6), encoded by rpiA [ECD_02745] or rpiB [ECD_03962].
- 6-Phospho-D-gluconate → 2-Dehydro-3-deoxy-D-gluconate 6-phosphate + H2O in the cytosol. 6-phosphogluconate dehydratase (EC 4.2.1.12), encoded by edd [ECD_01822].
- 2-Dehydro-3-deoxy-D-gluconate 6-phosphate → Glyceraldehyde 3-phosphate + Pyruvate in the cytosol. 2-dehydro-3-deoxy-phosphogluconate aldolase (EC 4.1.2.14, 4.1.2.55), encoded by eda [ECD_01821].

Subsystem: Pentose Phosphate Pathway